Automatic matches of the figure's words to Homo sapiens gene names (unchecked): CCR1, ART1, SLC39A4, ARF4, SOD1, TNFAIP3, CCR7, ACKR4, CCR10, CCR8, CCR5, CCR6, CCR4, CCR9, CAD, ABCG5

Caption: Aluminum stress pathway diagram at the cell level in N. cadamba. The green solid line indicates that the upstream gene regulation activates the downstream gene, the red solid line indicates that the upstream gene regulation suppresses the downstream gene, and the yellow dotted line indicates that the upstream gene indirectly or possibly regulates the downstream gene and responds to stress response.
Paper: Physiological, Biochemical, and Transcriptomic Responses of Neolamarckia cadamba to Aluminum Stress. Baojia Dai, et al. Int J Mol Sci. 2020 Dec;21(24):9624. PMC7767006, F12
Pathway figure: Aluminum stress pathway diagram at the cell level in N
